guanosine ribonucleotides de novo biosynthesis
GO-CAM causal activity model. Organism: Saccharomyces cerevisiae S288C.

Activities in causal order:
1. IMP dehydrogenase activity, enabled by IMD2 [automatically integrated combinatorial: GO_REF:0000123]
   water + NAD(1-) + IMP(2-) => hydron + 5'-xanthylate(2-) + NADH(2-) [GO_REF:0000123]
   occurs in: cytosol [GO_REF:0000123]
   part of: 'de novo' GMP biosynthetic process [GO_REF:0000123]
   provides input for step 4 (GUA1 GMP synthase (glutamine-hydrolyzing) activity) [automatically integrated combinatorial: GO_REF:0000123]
2. IMP dehydrogenase activity, enabled by IMD4 [automatically integrated combinatorial: GO_REF:0000123]
   IMP(2-) + water + NAD(1-) => 5'-xanthylate(2-) + hydron + NADH(2-) [GO_REF:0000123]
   occurs in: cytosol [GO_REF:0000123]
   part of: 'de novo' GMP biosynthetic process [GO_REF:0000123]
   provides input for step 4 (GUA1 GMP synthase (glutamine-hydrolyzing) activity) [automatically integrated combinatorial: GO_REF:0000123]
3. IMP dehydrogenase activity, enabled by IMD3 [automatically integrated combinatorial: GO_REF:0000123]
   IMP(2-) + water + NAD(1-) => 5'-xanthylate(2-) + hydron + NADH(2-) [GO_REF:0000123]
   occurs in: cytosol [GO_REF:0000123]
   part of: 'de novo' GMP biosynthetic process [GO_REF:0000123]
   provides input for step 4 (GUA1 GMP synthase (glutamine-hydrolyzing) activity) [automatically integrated combinatorial: GO_REF:0000123]
4. GMP synthase (glutamine-hydrolyzing) activity, enabled by GUA1 [automatically integrated combinatorial: GO_REF:0000123]
   water + ATP(4-) + 5'-xanthylate(2-) + L-glutamine zwitterion => hydron + diphosphoric acid + L-glutamate(1-) + adenosine 5'-monophosphate(2-) + guanosine 5'-monophosphate(2-) [GO_REF:0000123]
   occurs in: cytosol [GO_REF:0000123]
   part of: 'de novo' GMP biosynthetic process [GO_REF:0000123]
   provides input for step 5 (GUK1 GMP kinase activity) [automatically integrated combinatorial: GO_REF:0000123]
5. GMP kinase activity, enabled by GUK1 [automatically integrated combinatorial: GO_REF:0000123]
   ATP(4-) + guanosine 5'-monophosphate(2-) => ADP(3-) + GDP(3-) [GO_REF:0000123]
   occurs in: cytosol [GO_REF:0000123]
   part of: 'de novo' GMP biosynthetic process [GO_REF:0000123]
   provides input for step 6 (YNK1 nucleoside diphosphate kinase activity) [automatically integrated combinatorial: GO_REF:0000123]
6. nucleoside diphosphate kinase activity, enabled by YNK1 [automatically integrated combinatorial: GO_REF:0000123]
   ATP(4-) + GDP(3-) => GTP(4-) + ADP(3-) [GO_REF:0000123]
   occurs in: cytosol [GO_REF:0000123]
   part of: 'de novo' GMP biosynthetic process [GO_REF:0000123]

Gene products: GUA1, GUK1, IMD2, IMD3, IMD4, YNK1